resiquimod
Cavia porcellus, Comparative Toxicogenomics Database, MeSH C402365

Effects on cell and tissue processes:
- resiquimod inhibits the reaction [Carbachol results in increased positive regulation of smooth muscle contraction], in Trachea (PMID 27084847)
